Curated chemical-gene interactions, Comparative Toxicogenomics Database
Organism: Carassius auratus

The compound results in decreased activity of protein:
- CAT (PMID 23880106)

Effects on cell and tissue processes:
- the compound results in decreased glutathione biosynthetic process, in Liver (PMID 23880106)
- the compound affects glutathione peroxidase activity, in Liver (PMID 23880106)
- the compound results in increased membrane lipid catabolic process, in Liver (PMID 23880106)
- the compound results in decreased superoxide dismutase activity, in Liver (PMID 23880106)

Compound: tetrabromobisphenol A (MeSH C020806)
